pyrene
Chrysemys picta, Comparative Toxicogenomics Database, MeSH C030984

Interactions in context:
- pyrene inhibits the reaction [[6-fluorotestosterone co-treated with Norgestrel] binds to and results in increased activity of AR protein] (PMID 33049310)
- pyrene binds to and results in increased activity of ESR1 protein (PMID 33049310)
